SNR65 (SGD:S000006456)
GO-CAM causal activity model. Organism: Saccharomyces cerevisiae S288C.

Annotated activities:
- SNR65 acts in rRNA methylation [mutant phenotype: PMID 10024243]
- SNR65 has rRNA 2'-O-ribose methylation guide activity [match to sequence model: PMID 10024243]
Other statements:
- SNR65 (located in nucleolus) [curator inference: PMID 10024243]
- SNR65 (part of box C/D methylation guide snoRNP complex) [curator inference: PMID 10024243]